Rienksma2014 - Genome-scale constraint-based metabolic model of M.tuberculosis (BioModels MODEL1411110000): Peptidoglycan and lipopolysaccharide biosynthesis
Organism: Mycobacterium tuberculosis
7 reactions and 8 genes.

1. R00883 (MANB1), EC 2.7.7.22
   GDP + D-Mannose 1-phosphate → Orthophosphate + GDP-mannose  (cytoplasm)
   Genes: Rv3264c

2. R00888 (GCA), EC 4.2.1.47
   GDP-mannose → H2O + GDP-4-dehydro-6-deoxy-D-mannose  (cytoplasm)
   Genes: Rv0112 or Rv1511

3. R00416 (GLMU), EC 2.7.7.23
   UTP + N-Acetyl-alpha-D-glucosamine 1-phosphate → Diphosphate + UDP-N-acetyl-D-glucosamine  (cytoplasm)
   Genes: Rv1018c

4. R00505 (GLF), EC 5.4.99.9
   UDP-D-galactose → UDP-alpha-D-galacto-1,4-furanose  (cytoplasm)
   Genes: Rv3809c

5. R02783 (MURD), EC 6.3.2.9
   ATP + D-Glutamate + UDP-N-acetylmuramoyl-L-alanine → ADP + Orthophosphate + UDP-N-acetylmuramoyl-L-alanyl-D-glutamate  (cytoplasm)
   Genes: Rv2155c

6. R02788 (MURE), EC 6.3.2.13
   ATP + UDP-N-acetylmuramoyl-L-alanyl-D-glutamate + meso-2,6-Diaminoheptanedioate → ADP + Orthophosphate + UDP-N-aceylmuramoyl-L-alanyl-D-gamma-glutamyl-meso-2,6-diaminopimelate  (cytoplasm)
   Genes: Rv2158c

7. R02328 (RMLA), EC 2.7.7.24
   D-Glucose 1-phosphate + dTTP → Diphosphate + dTDP-glucose  (cytoplasm)
   Genes: Rv0334

Genes: Rv2158c, Rv3264c, Rv1018c, Rv0112, Rv1511, Rv3809c, Rv2155c, Rv0334